Regulated entity: SNAP23
Type: protein
Organism: Homo sapiens
Identifier: O00161
Protein name: Synaptosomal-associated protein 23

Curated causal relations that act on it:
PRKCA (Protein kinase C alpha type) acts, with unknown effect, on SNAP23 by phosphorylation at Thr24 (TDESLEStRRILGLA), Ser23 (ITDESLEsTRRILGL), Ser161 (ENLTQVGsILGNLKD).
  Evidence (PMID 12930825; Homo sapiens): Ion trap mass spectrometry revealed that platelet SNAP-23 was phosphorylated at Ser23/Thr24 and Ser161, after cell activation by thrombin; these sites were also identified in PKC-phosphorylated r-SNAP-23. SNAP-23 mutants that mimic phosphorylation at Ser23/Thr24 inhibited syntaxin 4 interactions, whereas a phosphorylation mutant of Ser161 had only minor effects.   Because mutants that mimic SNAP-23 phosphorylation affect syntaxin 4 interactions, we hypothesize that SNAP-23 phosphorylation may be important for modulating SNARE-complex interactions during membrane trafficking and fusion.